Type: synthetic organic

Targets:
M1 receptor [CHRM1] (agonist, full agonist; pKi 4.6; human; PMID 9224827)
M2 receptor [CHRM2] (agonist, full agonist; pKi 4.9; human; PMID 9224827)
M3 receptor [CHRM3] (agonist, full agonist; pKi 4.6; human; PMID 9224827)
M4 receptor [CHRM4] (agonist, full agonist; pKi 4.7; human; PMID 9224827)

Ligand: methylfurmethide